Regulator: EMX1 (empty spiracles homeobox 1)
Species: Homo sapiens
Database: CollecTRI2
Regulator class: DNA-binding transcription factor
Content: signed links from curated resources and from text mining of abstracts (ExTRI2); counts in brackets are statements of an increase or a decrease

Activated targets (10):
- CCNB1 (cyclin B1): ExTRI2; PMID 24453338
- CDC25B (cell division cycle 25B): ExTRI2; PMID 24453338
- CDK5 (cyclin dependent kinase 5): ExTRI2; PMID 21210220
- EGFR (epidermal growth factor receptor): ExTRI2; PMID 38007497
- EGR1 (early growth response 1): ExTRI2; PMID 24227652
- NRP1 (neuropilin 1): ExTRI2, SIGNOR (3 up, 0 down); PMID 26534986
- PDK1 (pyruvate dehydrogenase kinase 1): ExTRI2; PMID 34918060
- POLB (DNA polymerase beta): ExTRI2; PMID 28765330
- SMN1 (survival of motor neuron 1, telomeric): ExTRI2; PMID 23512182
- TH (tyrosine hydroxylase): ExTRI2; PMID 24227652

Repressed targets (15):
- AUTS2 (activator of transcription and developmental regulator AUTS2): ExTRI2; PMID 36525998
- DCT (dopachrome tautomerase): ExTRI2; PMID 16197942
- GREM1 (gremlin 1, DAN family BMP antagonist): ExTRI2; PMID 34184027
- KLF4 (KLF transcription factor 4): ExTRI2; PMID 34016958
- MITF (melanocyte inducing transcription factor): ExTRI2; PMID 16197942
- MYC (MYC proto-oncogene, bHLH transcription factor): ExTRI2; PMID 34016958
- NANOG (Nanog homeobox): ExTRI2; PMID 34016958
- NES (nestin): ExTRI2; PMID 34016958
- NUMB (NUMB endocytic adaptor protein): ExTRI2; PMID 14687546
- POU5F1 (POU class 5 homeobox 1): ExTRI2; PMID 34016958
- PROM1 (prominin 1): ExTRI2; PMID 34016958
- SCN1A (sodium voltage-gated channel alpha subunit 1): ExTRI2; PMID 23922229
- SOX2 (SRY-box transcription factor 2): ExTRI2; PMID 34016958
- TYRP1 (tyrosinase related protein 1): ExTRI2; PMID 16197942
- WASF2 (WASP family member 2): ExTRI2 (0 up, 3 down); PMID 35849030

Targets with no sign in the literature, given a negative sign by the database's default rules (1):
- EPHA4 (EPH receptor A4): ExTRI2; PMID 24719100
